dolichyl phosphate D-mannose biosynthesis
Organism: Saccharomyces cerevisiae S288C
Type: Gene Ontology causal activity model

Activities:
1. mannose-6-phosphate isomerase activity, enabled by PMI40 [automatically integrated combinatorial: GO_REF:0000123]
   beta-D-fructofuranose 6-phosphate(2-) => D-mannopyranose 6-phosphate [GO_REF:0000123]
   occurs in: cytosol [GO_REF:0000123]
   part of: mannose metabolic process [GO_REF:0000123]
   provides input for step 2 (SEC53 phosphomannomutase activity) [automatically integrated combinatorial: GO_REF:0000123]

2. phosphomannomutase activity, enabled by SEC53 [automatically integrated combinatorial: GO_REF:0000123]
   D-mannopyranose 6-phosphate => alpha-D-mannose 1-phosphate(2-) [GO_REF:0000123]
   occurs in: cytosol [GO_REF:0000123]
   part of: mannose metabolic process [GO_REF:0000123]
   provides input for step 3 (PSA1 mannose-1-phosphate guanylyltransferase (GDP) activity) [automatically integrated combinatorial: GO_REF:0000123]

3. mannose-1-phosphate guanylyltransferase (GDP) activity, enabled by PSA1 [automatically integrated combinatorial: GO_REF:0000123]
   hydron + GDP(3-) + alpha-D-mannose 1-phosphate(2-) => hydrogenphosphate + GDP-alpha-D-mannose(2-) [GO_REF:0000123]
   occurs in: cytosol [GO_REF:0000123]
   part of: mannose metabolic process [GO_REF:0000123]
   provides input for step 4 (DPM1 dolichyl-phosphate beta-D-mannosyltransferase activity) [automatically integrated combinatorial: GO_REF:0000123]

4. dolichyl-phosphate beta-D-mannosyltransferase activity, enabled by DPM1 [automatically integrated combinatorial: GO_REF:0000123]
   dolichyl phosphate + GDP-alpha-D-mannose(2-) => dolichyl D-mannosyl phosphate + GDP(3-) [GO_REF:0000123]
   occurs in: cytosol [GO_REF:0000123]
   part of: mannose metabolic process [GO_REF:0000123]

Gene products: DPM1, PMI40, PSA1, SEC53